Cysteine Metabolism in Escherichia coli C
Subsystem of iEC1344_C, a genome-scale metabolic model of Escherichia coli C. It holds 12 reactions and 24 genes.
The model file names no subsystems; reactions are grouped by the subsystem or pathway that their identifiers have in BiGG, VMH, KEGG or MetaCyc, so a group may be only a fragment of its pathway.

1. Alanyl aminopeptidase (cys-gly) (AMPTASECG), EC 3.4.11.2, 3.4.13.18, 3.4.11.23, 3.4.11.1, 3.4.13.-
   Cys Gly + H2O → L-Cysteine + Glycine  (cytosol)
   Genes: PepD or PepN or PepA or PepB
   Rhea 28786, 28785; KEGG R00899; MetaNetX MNXR95828

2. Cysteine Desulfhydrase (CYSDS), EC 4.4.1.28, 4.4.1.8, 4.4.1.1
   L-Cysteine + H2O → Hydrogen sulfide + Ammonium + Pyruvate  (cytosol)
   Genes: TnaA or MetC
   Rhea 24932, 24931; KEGG R00782; MetaNetX MNXR96994

3. Cysteine synthase (CYSS), EC 2.5.1.47, 2.5.1.65
   O-Acetyl-L-serine + Hydrogen sulfide → Acetate + L-Cysteine + H+  (cytosol)
   Genes: CysK or CysM
   Rhea 14829, 14831; KEGG R00897; MetaNetX MNXR97007

4. L-cysteine sulfinic acid desulfurase (CYSSADS), EC 4.1.1.12, 4.4.1.1
   3-Sulfino-L-alanine + 2 H+ → L-Alanine + Sulfur dioxide  (cytosol)
   Genes: CsdA
   KEGG R00863; MetaNetX MNXR97008

5. 3-mercaptopyruvate sulfurtransferase (MCPST), EC 2.8.1.2
   Hydrogen cyanide + Mercaptopyruvate → H+ + Pyruvate + Thiocyanate  (cytosol)
   Genes: SseA
   Rhea 21741, 21740; KEGG R03106; MetaNetX MNXR138585

6. Sulfate adenyltransferase (SADT2), EC 2.7.7.4
   ATP + GTP + H2O + Sulfate → Adenosine 5'-phosphosulfate + GDP + Phosphate + Diphosphate  (cytosol)
   Genes: CysN and CysD
   MetaNetX MNXR104241

7. Adenylyl-sulfate kinase (ADSK), EC 2.7.1.25
   Adenosine 5'-phosphosulfate + ATP → ADP + H+ + 3'-Phosphoadenylyl sulfate  (cytosol)
   Genes: CysC
   Rhea 24155, 24152; KEGG R00509; MetaNetX MNXR95159

8. Phosphoadenylyl-sulfate reductase (thioredoxin) (PAPSR), EC 1.8.4.8
   3'-Phosphoadenylyl sulfate + Reduced thioredoxin → 2 H+ + Adenosine 3',5'-bisphosphate + Sulfite + Oxidized thioredoxin  (cytosol)
   Genes: (CysH and TrxC) or (CysH and TrxA)
   KEGG R02021; MetaNetX MNXR102376

9. 3',5'-bisphosphate nucleotidase (BPNT), EC 3.1.3.7, 3.1.3.97
   H2O + Adenosine 3',5'-bisphosphate → AMP + Phosphate  (cytosol)
   Genes: CysQ
   Rhea 10041, 10040; KEGG R00188; MetaNetX MNXR96321

10. Sulfite reductase (NADPH2) (SULR), EC 1.8.1.2
   5 H+ + 3 Nicotinamide adenine dinucleotide phosphate - reduced + Sulfite → 3 H2O + Hydrogen sulfide + 3 Nicotinamide adenine dinucleotide phosphate  (cytosol)
   Genes: CysI and CysJ
   Rhea 13802, 13803; KEGG R00858; MetaNetX MNXR104650

11. Phosphoadenylyl-sulfate reductase (glutaredoxin) (PAPSR2), EC 1.8.4.8
   Glutaredoxin (reduced) + 3'-Phosphoadenylyl sulfate → Glutaredoxin (oxidized) + 2 H+ + Adenosine 3',5'-bisphosphate + Sulfite  (cytosol)
   Genes: (CysH and GrxA) or (CysH and GrxB) or (CysH and GrxD) or (CysH and GrxC)
   MetaNetX MNXR102377

12. Serine O-acetyltransferase (SERAT), EC 2.3.1.30
   Acetyl-CoA + L-Serine ⇌ O-Acetyl-L-serine + Coenzyme A  (cytosol)
   Genes: CysE
   Rhea 24560, 24563; KEGG R00586; MetaNetX MNXR104275